MNXR192303: reaction in the MetaNetX namespace

Reaction: FMN-N(5)-peroxide (MNXM1129565) + dibenzothiophene 5,5-dioxide (MNXM11362) = 2 H(+) (MNXM1) + 2'-hydroxybiphenyl-2-sulfinate (MNXM3798) + FMN-N(5)-oxide (MNXM747794)
Mass and charge balanced.

The same reaction in each source database:
- Rhea 19489: dibenzothiophene 5,5-dioxide + FMN-N(5)-peroxide = 2'-hydroxybiphenyl-2-sulfinate + FMN-N(5)-oxide + 2 H(+)
